MNXR136112: dolichol phosphate endoplasmic reticular transport via proton symport

Reaction: PMF [side 1] + dolichyl phosphate [side 1] = PMF [side 2] + dolichyl phosphate [side 2]
Mass and charge balanced. Transport between compartments.

The same reaction in each source database:
- ModelSEED rxn09647 (dolichol phosphate endoplasmic reticular transport via proton symport; DOLPt2er; dolichol phosphate transport via proton symport): H+ [inside] + Dolichyl phosphate [inside] = H+ [outside] + Dolichyl phosphate [outside]
